NR1D1
Organism: Homo sapiens

Complexes listed under this subunit:
1. NR1D1 x2 [PDB; PDB:1ga5, PDB:1hlz, PDB:1a6y]